Text mining of the figure suggests these Homo sapiens genes: E2F5, E2F8, E2F7, E2F2, E2F4, E2F6, E2F1, E2F3

Caption: Model illustrating the regulation of RBR3 expression by the RBR1/E2F pathway and the roles of the maize pocket proteins in cell-cycle control. In RepA-expressing callus, the block on E2F/DP is relieved as RBR1 is inhibited. As a result, S-phase genes are up-regulated, leading to cell proliferation. RBR3 is also up-regulated, but it also might be inhibited by RepA. It remains to be determined whether RBR3 can interact with E2F family members and with which specificities. The intriguing up-regulation of RBR3, as a result of RepA expression, also suggests an alternative and potentially novel positive role of RBR3 in the cell cycle (large arrow).
Paper: RBR3, a member of the retinoblastoma-related family from maize, is regulated by the RBR1/E2F pathway. Paolo A. Sabelli, et al. Proc Natl Acad Sci U S A. 2005 Sep 13;102(37):13005-13012. PMC1201608, F8
Pathway figure: Model illustrating the regulation of RBR3 expression by the RBR1/E2F pathway and the roles of the maize pocket proteins in cell-cycle control
